NAD+ synthase (glutamine-hydrolysing)
KEGG ortholog K01950
Symbol: NADSYN1, QNS1, nadE
EC: 6.3.5.1

Reactions catalysed
ATP + Deamino-NAD+ + L-Glutamine + H2O <=> AMP + Diphosphate + NAD+ + L-Glutamate (R00257)

Pathways
Nicotinate and nicotinamide metabolism (map00760)
Metabolic pathways (map01100)
Biosynthesis of cofactors (map01240)

Modules
NAD biosynthesis, aspartate => quinolinate => NAD (M00115)
NAD biosynthesis, tryptophan => quinolinate => NAD (M00912)

Diseases
Vertebral, cardiac, renal, and limb defects syndrome (H02087)

Functional classification
Enzymes > 6. Ligases > 6.3  Forming carbon-nitrogen bonds > 6.3.5  Carbon-nitrogen ligases with glutamine as amido-N-donor > 6.3.5.1  NAD+ synthase (glutamine-hydrolysing)

Genes in model organisms
Homo sapiens (human): NADSYN1
Mus musculus (house mouse): Nadsyn1
Drosophila melanogaster (fruit fly): Nadsyn
Caenorhabditis elegans (nematode): qns-1
Saccharomyces cerevisiae (budding yeast): QNS1
Arabidopsis thaliana (thale cress): AT1G55090
Rattus norvegicus (rat): Nadsyn1
Danio rerio (zebrafish): nadsyn1
Schizosaccharomyces pombe (fission yeast): qns1
Oryza sativa japonica (Japanese rice): 4342490
Mycobacterium tuberculosis H37Rv: nadE
Synechocystis sp. PCC 6803: nadE

Cross-references
COG: COG0171 COG0388
GO: 0003952

References
LaRonde-LeBlanc N et al. Regulation of active site coupling in glutamine-dependent NAD(+) synthetase. Nat Struct Mol Biol 16:421-9 (2009) doi:10.1038/nsmb.1567
